Probable ATP-dependent DNA helicase HFM1 (gene HFM1, UniProt A2PYH4, HMDBP11781, locus 1p22.2); also called SEC63 domain-containing protein 1

Organism: Homo sapiens
EC: 5.6.2.4

Associated metabolites:
Adenosine triphosphate; Water; ADP; Phosphate

Gene Ontology:
Molecular function: ATP-dependent helicase activity; nucleic acid binding; ATP binding